Increase cell proliferation
Key event 1555, AOP-Wiki

Level of organisation: Cellular

Part of:
- AOP for thyroid disorder caused by triphenyl phosphate via TRβ activation (AOP 393, as key event)